Reaction: pyruvate (MNXM23) + NADPH (MNXM738702) = NADP(+) (MNXM5) + (S)-lactaldehyde (MNXM732880) + H2O (WATER)
Not balanced or not checked.

The same reaction in each source database:
- ModelSEED: H2O + NADP + L-Lactaldehyde = NADPH + Pyruvate + 4 H+

Names: aldehyde dehydrogenase [NAD(P)+]; ALDEHYDE-DEHYDROGENASE-NADORNOP+-RXN.c.metaexp.LACTALD_NADP_NADPH_PYRUVATE; ALDH; aldehyde:NAD(P)+ oxidoreductase; aldehyde dehydrogenase [NAD(P)(+)]
EC numbers: 1.2.1.5 (aldehyde dehydrogenase [NAD(P)(+)])
Source identifiers: ModelSEED rxn36653
MetaNetX MNXR181961
